Curated chemical-gene interactions, Comparative Toxicogenomics Database
Organism: Homo sapiens

The compound results in increased expression of mRNA:
- ABCA1, ACOT2, BDH2, EHHADH, FASN, GPAM, GSTM3, HMGCS1, MTTP, NR1I2, PCK2, PPARA, PPARG, SCD, SOD1, SREBF1, SULT2A1 (PMID 35337807)
- ANGPTL4, CPT1A, CYP4A11, HMOX1, PLIN2, POR, SLC25A34 (PMID 23567314)

The compound results in decreased expression of protein:
- CCL20, CD40, CSF1, CSTB, DKK1, FAS, FGF23, GDF15, HBEGF, HGF, IL16, IL18, IL6, PAR1, RETN, SPON1, TNFRSF1B, TNFSF14, VEGFA (PMID 32916415)

The compound results in decreased expression of mRNA:
- FABP1, GSTA1, MTRNR2L1 (PMID 35337807)
- CYP7A1, SERPIND1 (PMID 23567314)

The compound affects the expression of mRNA:
- APOA2, HADHA, TXNIP (PMID 23567314)

The compound results in decreased activity of protein:
- HSD11B2 (PMID 36878351)
- HSD3B1 (PMID 36122607)
- SRD5A1 (PMID 38574835)

The compound results in increased activity of protein:
- ESR1 (PMID 21163906)
- PPARA (PMID 22107727)

The compound binds to protein:
- THRA (PMID 24819616)

Interactions in context:
- [the compound affects the methylation of ATP5F1E gene] which affects the expression of ATP5F1E mRNA (PMID 32653021, 32653021)
- CD36 protein results in increased uptake of the compound (PMID 35380827)
- the compound inhibits the reaction [IYD protein results in increased metabolism of Monoiodotyrosine] (PMID 33352258)
- the compound binds to and affects the folding of PPARG protein (PMID 24998974)
- the compound binds to and results in decreased activity of PTPN11 protein (PMID 27572461)
- the compound affects the reaction [Thyroxine binds to TTR protein] (PMID 27528273)
- [the compound affects the methylation of TUSC3 gene] which affects the expression of TUSC3 mRNA (PMID 32653021, 32653021)

Effects on cell and tissue processes:
- the compound affects alpha-linolenic acid metabolic process, in Serum (PMID 33991873)
- the compound affects alpha-linolenic acid metabolic process, in Fetal Blood (PMID 33991873)
- the compound affects arachidonic acid metabolic process, in Serum (PMID 33991873)
- [perfluorooctanoic acid co-treated with perfluorooctane sulfonic acid co-treated with perfluorodecanoic acid co-treated with perfluoro-n-nonanoic acid co-treated with perfluorohexanesulfonic acid co-treated with the compound] results in decreased cell death, in Bone and Bones, Cell Line, Tumor (PMID 26599974)
- the compound results in decreased cellular metabolic process, in B-Lymphocytes, Cell Line, Tumor (PMID 38549690)
- the compound results in decreased cellular metabolic process, in Jurkat Cells (PMID 38549690)
- [the compound affects cholesterol metabolic process] which affects the abundance of Cholesterol, in Serum (PMID 33993001)
- [the compound affects cholesterol metabolic process] which affects the abundance of Cholesterol, LDL, in Serum (PMID 33993001)
- the compound results in decreased developmental growth, in Musculoskeletal System (PMID 26895313)
- [Environmental Pollutants results in increased abundance of the compound] which affects DNA methylation involved in embryo development, in Placenta (PMID 32653021)
- the compound affects glucose homeostasis, in Plasma (PMID 32807188)
- [the compound affects glucose homeostasis] which affects the abundance of Glucose, in Plasma (PMID 36964247)
- the compound affects glycerophospholipid metabolic process, in Plasma (PMID 33113464)
- the compound results in decreased inflammatory response, in Plasma (PMID 32916415)
- the compound affects linoleic acid metabolic process, in Serum (PMID 33991873)
- the compound affects linoleic acid metabolic process, in Fetal Blood (PMID 33991873)
- [the compound results in increased negative regulation of thyroid hormone generation] which results in decreased secretion of and results in decreased abundance of Triiodothyronine, in Fetal Blood (PMID 31518930)
- the compound results in increased positive regulation of cell population proliferation, in Liver, Hepatocytes (PMID 35337807)
- the compound results in increased positive regulation of lipid storage, in Liver, Hepatocytes (PMID 35337807)
- the compound results in increased positive regulation of telomere maintenance via telomere lengthening, in Fetal Blood, Telomere (PMID 34193151)
- the compound affects steroid biosynthetic process, in Fetal Blood (PMID 33991873)
- [the compound results in decreased thyroid hormone generation] which results in decreased abundance of Triiodothyronine, in Serum (PMID 27219111)
- the compound affects thyroid hormone metabolic process, in Fetal Blood (PMID 33243245)

Compound: perfluoroundecanoic acid (MeSH C586085)
